Synthesis of Ar2TBPs via Dihydroisoindole Pathway (Route A from )
Synthesis of 5,15-Diaryltetrabenzoporphyrins. Mikhail A. Filatov, et al. J Org Chem. ;73(11):4175-4185. PMC2491715, F8
